Type: protein
Organism: Homo sapiens

Curated causal relations that act on it:
USP7 (Ubiquitin C-terminal hydrolase 7) stabilizes [this protein] by deubiquitination.
  Evidence (PMID 35216969; in vitro): Screening the [this protein] interactome identified that the association of USP-7 deubiquitinase with [this protein] was dependent upon S235 phosphorylation. Inhibition of USP-7 activity resulted in [this protein] polyubiquitination and degradation. A scansite search suggested that ERK1 may be responsible for S235 phosphorylation, which was confirmed through the use of inhibitors, ERK1 knockdown, and an in vitro kinase assay.

MAPK3 (Mitogen-activated protein kinase 3) stabilizes [this protein] by phosphorylation at Ser235 (MELLNEKsPSSQETH).
  Evidence (PMID 35216969; in vitro): Screening the [this protein] interactome identified that the association of USP-7 deubiquitinase with [this protein] was dependent upon S235 phosphorylation. Inhibition of USP-7 activity resulted in [this protein] polyubiquitination and degradation. A scansite search suggested that ERK1 may be responsible for S235 phosphorylation, which was confirmed through the use of inhibitors, ERK1 knockdown, and an in vitro kinase assay.

CHKA (Choline kinase alpha) destabilizes [this protein] by phosphorylation at Ser287 (SMSSCGSsGYFSSSP), Ser286 (SSMSSCGsSGYFSSS).
  Evidence (PMID 22017875; Homo sapiens): These data suggests that CKI overexpression may overcome a requirement for phosphorylation at the major mTOR sites in [this protein] for formation of the degron and are consistent with our finding that CKI can phosphorylate S286 and S287 in [this protein] in vitro in the absence of mTOR.
  Evidence (PMID 22017875; Homo sapiens): [this protein] phosphorylation by mTOR in response to growth signals, and in collaboration with casein kinase I (CKI), generates a phosphodegron that binds βTrCP. These data suggests that CKI overexpression may overcome a requirement for phosphorylation at the major mTOR sites in [this protein] for formation of the degron and are consistent with our finding that CKI can phosphorylate S286 and S287 in [this protein] in vitro in the absence of mTOR.

CSNK1A1 (Casein kinase I isoform alpha) down-regulates [this protein] by phosphorylation at Ser286 (SSMSSCGsSGYFSSS), Ser291 (CGSSGYFsSSPTLSS), Ser287 (SMSSCGSsGYFSSSP).
  Evidence (PMID 22017877; Homo sapiens): Phosphorylation of all three serine residues in the [this protein] degron (ser286, ser287, and ser291) is necessary for - and directly mediates - the interaction with _trcp. ck1 phosphorylated the degron of [this protein], as shown by western blotting with the phospho-specific antibody (fig. S3e-f). In contrast, mtor alone was unable to induce phosphorylation of [this protein] on ser286, ser287, and ser291.

MTOR (Serine/threonine-protein kinase mTOR) down-regulates [this protein] by phosphorylation at Ser293 (SSGYFSSsPTLSSSP), Ser299 (SSPTLSSsPPVLCNP).
  Evidence (PMID 22017875; Homo sapiens): Our data reveal critical roles for mtor itself as well as cki in generating a degron in [this protein] that is recognized by _-trcp, and promotes [this protein] turnover by the proteasome.

RPS6K (protein family: RPS6KA5, RPS6KA4, RPS6KA3, RPS6KA2, RPS6KA1) down-regulates [this protein] by phosphorylation at Ser287 (SMSSCGSsGYFSSSP), Ser286 (SSMSSCGsSGYFSSS), Ser291 (CGSSGYFsSSPTLSS).
  Evidence (PMID 22017877; Homo sapiens): We found that [this protein] was rapidly phosphorylated on three serines in a conserved degron, facilitating binding and ubiquitylation by the f box protein _trcp, with consequent proteasomal degradation of [this protein]. Phosphorylation of the _trcp degron in [this protein] is executed by ck1

RPS6KA1 (Ribosomal protein S6 kinase alpha-1) down-regulates [this protein] by phosphorylation at Ser287 (SMSSCGSsGYFSSSP), Ser291 (CGSSGYFsSSPTLSS), Ser286 (SSMSSCGsSGYFSSS).
  Evidence (PMID 22017877; Homo sapiens): We found that [this protein] was rapidly phosphorylated on three serines in a conserved degron, facilitating binding and ubiquitylation by the f box protein _trcp, with consequent proteasomal degradation of [this protein]. Phosphorylation of the _trcp degron in [this protein] is executed by ck1

RPS6KB1 (Ribosomal protein S6 kinase beta-1) down-regulates [this protein] by phosphorylation at Ser286 (SSMSSCGsSGYFSSS), Ser291 (CGSSGYFsSSPTLSS), Ser287 (SMSSCGSsGYFSSSP).
  Evidence (PMID 22017876; Homo sapiens): [this protein] is phosphorylated by s6k1 and rsk1 on the degron serine residues upon serum stimulation s6k1/rsk1 and _trcp are required for ubiquitination and degradation of endogenous [this protein] upon mitogen stimulation.

SYK (Tyrosine-protein kinase SYK) down-regulates the activity of [this protein] by phosphorylation at Tyr289 (SSCGSSGyFSSSPTL).
  Evidence (PMID 34634301; Homo sapiens, HEK-293T cell): We found that tyrosine (Tyr) 289 phosphorylation of [this protein] impairs its interaction with mTOR, leading to increased mTOR activation. Using proximity biotinylation assays, we identified SYK (spleen tyrosine kinase) as a kinase involved in [this protein] Tyr 289 phosphorylation in an ephrin (erythropoietin-producing hepatocellular carcinoma) receptor-dependent manner.

RNF7 (RING-box protein 2) down-regulates the activity of [this protein] by ubiquitination.
  Evidence (PMID 23136067; Homo sapiens): SAG (Sensitive to Apoptosis Gene), also known as RBX2 (RING box protein 2), ROC2 (Regulator of Cullins 2), or RNF7 (RING Finger Protein 7), was originally cloned in our laboratory as a redox inducible antioxidant protein and later characterized as the second member of the RBX/ROC RING component of the SCF (SKP1-CUL-F-box Proteins) E3 ubiquitin ligase. by forming a complex with other components of the SCF E3 ligase, SAG promotes ubiquitination and degradation of a number of protein substrates, including c-JUN, [this protein], HIF-1α, IκBα, NF1, NOXA, p27, and procaspase-3, thus regulating various signaling pathways and biological processes.

Regulated entity: DEPTOR
Identifier: Q8TB45
Protein name: DEP domain-containing mTOR-interacting protein